Dichlorophen
Homo sapiens, Comparative Toxicogenomics Database, MeSH D004003

Dichlorophen affects the activity of protein:
- TP53 (PMID 35435491)

Interactions in context:
- Dichlorophen inhibits the reaction [IYD protein results in increased metabolism of Monoiodotyrosine] (PMID 33352258)

Effects on cell and tissue processes:
- Dichlorophen affects ATP biosynthetic process, in HCT116 Cells (PMID 35435491)
- Dichlorophen metabolite affects ATP biosynthetic process, in HCT116 Cells (PMID 35435491)
